Complex: Ship-Shc complex, IL-3-stimulated
Organism: Mus musculus
Source: CORUM 5.0

Subunits:
Inpp5d
Shc1